Shroom3 (MGI:MGI:1351655)
Organism: Mus musculus
Type: Gene Ontology causal activity model

Annotated activities:
- Shroom3 has actin binding [PMID 10589677]
- Shroom3 acts causally upstream of or within columnar/cuboidal epithelial cell development [PMID 16249236]
- Shroom3 acts causally upstream of or within regulation of cell shape [PMID 16249236]
- Shroom3 acts causally upstream of or within pattern specification process [PMID 10589677]
- Shroom3 acts causally upstream of or within actin cytoskeleton organization [PMID 16249236]
- Shroom3 acts causally upstream of or within neural tube closure [PMID 16249236]
Other statements:
- Shroom3 (located in adherens junction) [PMID 10589677]
- Shroom3 (located in apical junction complex (part of neural tube; part of neurecto-epithelial cell)) [PMID 16249236]
- Shroom3 (located in apical part of cell (part of neurecto-epithelial cell; part of neural tube)) [PMID 16249236]
- Shroom3 (located in apical plasma membrane (part of epithelial cell; part of cerebral cortex)) [PMID 15037549]
- Shroom3 (located in cytoskeleton) [PMID 10589677]